EC 1.14.14.157: indolin-2-one monooxygenase (BRENDA)
BRENDA pathways: benzoxazinoid glucosides biosynthesis
KEGG pathways: Benzoxazinoid biosynthesis; Biosynthesis of secondary metabolites
MetaCyc pathways: DIBOA-glucoside biosynthesis

Protein in Zea mays: CYP71C2 (Q43255) [Frey 1997]; hybrid Blizzard [Glawischnig 1999]
Substrates and products in Zea mays: indolin-2-one + [reduced NADPH-hemoprotein reductase] + O2 -> 3-hydroxyindolin-2-one + [oxidized NADPH-hemoprotein reductase] + H2O [Frey 1997, Glawischnig 1999]; benzoxazin-3-one + [reduced NADPH-hemoprotein reductase] + O2 -> 2-hydroxy-1,4-benzoxazin-3-one + [oxidized NADPH-hemoprotein reductase] + H2O [Glawischnig 1999]
Cofactors in Zea mays: cytochrome P450 (dependent on) [Frey 1997]; NADPH [Frey 1997, Glawischnig 1999]; cytochrome P450 [Glawischnig 1999]
KM in Zea mays: 0.01 mM for indolin-2-one (recombinant enzyme, in 50 mM potassium phosphate, pH 7.5, at 25°C) [Glawischnig 1999]; 0.011 mM for benzoxazin-3-one (recombinant enzyme, in 50 mM potassium phosphate, pH 7.5, at 25°C) [Glawischnig 1999]; 0.017 mM for indolin-2-one (native enzyme, in 50 mM potassium phosphate, pH 7.5, at 25°C) [Glawischnig 1999]; 0.018 mM for benzoxazin-3-one (native enzyme, in 50 mM potassium phosphate, pH 7.5, at 25°C) [Glawischnig 1999]
Specific activity in Zea mays: 0.00194 µmol/min/mg (recombinant enzyme, using indolin-2-one as substrate, at pH 7.5 and 25°C) [Glawischnig 1999]
Localisation in Zea mays: microsome [Frey 1997, Glawischnig 1999]
Cloning in Zea mays: expressed in Saccharomyces cerevisiae WAT11 cells [Frey 1997]; expressed in Saccharomyces cerevisiae strain WAT11 and in Escherichia coli strain BL21 (DE3) [Glawischnig 1999]
Names used in Zea mays: BX3 [Frey 1997, Glawischnig 1999]

References:
[Frey 1997] Frey, M.; Chomet, P.; Glawischnig, E.; Stettner, C.; Grun, S.; Winklmair, A.; Eisenreich, W.; Bacher, A.; Meeley, R.B.; Briggs, S.P.; Simcox, K.; Gierl, A. Analysis of a chemical plant defense mechanism in grasses (1997), Science, 277, 696-699.
[Glawischnig 1999] Glawischnig, E.; Grün, S.; Frey, M.; Gierl, A. Cytochrome P450 monooxygenases of DIBOA biosynthesis: Specificity and conservation among grasses (1999), Phytochemistry, 50, 925-930.